# lysine N-acyltransferase
KEGG ortholog K21992
Symbol: mbtK
EC: 2.3.1.-

## Functional classification
- KEGG Orthology (KO) > Not Included in Pathway or Brite > Unclassified: metabolism > Enzymes with EC numbers

## Genes in model organisms
- Mycobacterium tuberculosis H37Rv: mbtK

## Cross-references
- COG: COG1670

## References
- Krithika R et al. A genetic locus required for iron acquisition in Mycobacterium tuberculosis. Proc Natl Acad Sci U S A 103:2069-74 (2006) PMID:16461464
